EC 3.2.1.23: beta-galactosidase (BRENDA) (part 13 of 15)
Reaction: beta-D-galactopyranosyl-(1-4)-beta-D-galactopyranosyl-(1-6)-beta-D-galactopyranosyl-(1-3)-beta-D-galactopyranose + 3 H2O = 4 beta-D-galactopyranose

Schmidt, M.; Stougaard, P. Identification, cloning and expression of a cold-active beta-galactosidase from a novel Arctic bacterium, Alkalilactibacillus ikkense (2010), Environ. Technol., 31, 1107-1114.
Organisms: Alkalilactibacillus ikkensis
Substrates and products: when lactose is present in substantial amounts, the enzyme displays transgalactosylation activity
Molecular weight: 115000 Da (denaturating gel-electrophoresis of both recombinant and native protein show a molecular weight of 115-120 kDa)
pH optimum: 8
Temperature optimum: enzyme highly active at low temperatures: 60% at 0°C
Temperature range: 20-30 °C (optimal activity)
Thermal stability: 10-40 °C (stable for 100 hours at and below 10°C. At temperatures at and above 40°C enzyme is inactivated within 10 min)
Cloning: expressed in Escherichia coli
Names used: beta-galactosidase

Kim, G.E.; Lee, J.H.; Jung, S.H.; Seo, E.S.; Jin, S.D.; Kim, G.J.; Cha, J.; Kim, E.J.; Park, K.D.; Kim, D. Enzymatic synthesis and characterization of hydroquinone galactoside using Kluyveromyces lactis lactase (2010), J. Agric. Food Chem., 58, 9492-9497.
Organisms: Aspergillus oryzae, Kluyveromyces lactis, Niallia circulans, Thermus sp.
Substrates and products: lactose + hydroquinone -> hydroquinone galactoside + D-glucose (transgalactosylation; product: 10.95% yield) [Aspergillus oryzae]; lactose + hydroquinone -> hydroquinone galactoside + D-glucose (transgalactosylation; product: 11% yield) [Thermus sp.]; lactose + hydroquinone -> hydroquinone galactoside + D-glucose (transgalactosylation; product: 18.72% yield) [Niallia circulans]; lactose + hydroquinone -> hydroquinone galactoside + D-glucose (transgalactosylation; product: 60.27% yield) [Kluyveromyces lactis]
pH optimum: 4.3 [Aspergillus oryzae]; 6 [Niallia circulans]; 7 [Thermus sp., Kluyveromyces lactis]
Temperature optimum: 28 °C [Kluyveromyces lactis]; 50 °C [Aspergillus oryzae]; 60 °C [Niallia circulans]; 70 °C [Thermus sp.]
Names used: lactase [Niallia circulans, Aspergillus oryzae, Thermus sp., Kluyveromyces lactis]

Xu, K.; Tang, X.; Gai, Y.; Mehmood, M.; Xiao, X.; Wang, F. Molecular characterization of cold-inducible beta-galactosidase from Arthrobacter sp. ON14 isolated from Antarctica (2011), J. Microbiol. Biotechnol., 21, 236-242.
Organisms: Arthrobacter sp.
Protein: galB (D9IU57), galA (D9IU58) (galB (D9IU57): ON14; galA (D9IU58): ON14)
Substrates and products: 2-nitrophenyl beta-D-galactopyranoside + H2O -> 2-nitrophenol + beta-D-galactose; 5-bromo-4-chloro-3-indolyl beta-D-galactopyranoside + H2O -> 5-bromo-4-chloro-indol + beta-D-galactose
Metals and ions: K+ (activates enzymatic activity); Mn2+ (activates enzymatic activity); Na+ (activates enzymatic activity)
Inhibitors (-): Cu2+ (inactivates enzymatic activity); Zn2+ (reduces enzymatic activity)
Expression: down-regulated (expression is inhibited at low temperature); up-regulated (expression is induced at high temperature); up-regulated (expression of galA is highly induced at a low temperature and repressed at a high temperature when lactose is used as the sole carbon source)
Molecular weight: 116000 Da (SDS-PAGE)
pH optimum: 8
pH range: 6-9 (75% activity)
Temperature optimum: 15 °C; 37 °C
Thermal stability: 45-50 °C (an enzyme stability assay reveals that the activity of GalA is significantly decreased when it is incubated at 45°C for 2 h, and all its activity is lost when it is incubated at 50°C)
Names used: beta-galactosidase; GALA; GALB

Roach, M.J.; Mokshina, N.Y.; Badhan, A.; Snegireva, A.V.; Hobson, N.; Deyholos, M.K.; Gorshkova, T.A. Development of cellulosic secondary walls in flax fibers requires beta-galactosidase (2011), Plant Physiol., 156, 1351-1363.
Organisms: Linum usitatissimum
Function: malfunction (developing stems of transgenic (LuBGAL-RNAi) flax with reduced beta-galactosidase activity have lower concentrations of free Gal and have significant reductions in the thickness of mature cellulosic G-layers compared with controls. Gn-layers, labeled intensively by the galactan-specific LM5 antibody, are greatly expanded in LuBGAL-RNAi transgenic plants. Gross morphology and stem anatomy, including the thickness of bast fiber walls, are otherwise unaffected by silencing of beta-galactosidase transcripts); physiological function (beta-galactosidase activity is in fact necessary for the dynamic remodeling of polysaccharides that occurs during normal secondary wall development in flax fibers)
Names used: beta-galactosidase

Rhimi, M.; Boisson, A.; Dejob, M.; Boudebouze, S.; Maguin, E.; Haser, R.; Aghajari, N. Efficient bioconversion of lactose in milk and whey: immobilization and biochemical characterization of a beta-galactosidase from the dairy Streptococcus thermophilus LMD9 strain (2010), Res. Microbiol., 161, 515-525.
Organisms: Streptococcus thermophilus
Natural substrates and products: lactose + H2O -> D-glucose + D-galactose
Substrates and products: 2-nitrophenyl beta-D-galactopyranoside + H2O -> 2-nitrophenol + beta-D-galactose
Metals and ions: Mg2+ (enhances stability); Mn2+ (enhances stability)
Inhibitors (-): Ni2+ (inhibits activity)
KM: 1.1 mM for 2-nitrophenyl beta-D-galactopyranoside (pH 6.5, 25-40°C)
kcat: 234 s-1 for 2-nitrophenyl beta-D-galactopyranoside (pH 6.5, 25-40°C)
Specific activity: 464 µmol/min/mg (purified enzyme, substrate: 2-nitrophenyl beta-D-galactopyranoside, pH 6.5, 25-40°C)
Subunits: homotetramer (4 * 118000)
Molecular weight: 118000 Da (SDS-PAGE); 470000 Da (gel filtration)
pH range: 4-8.5 (immobilization of the recombinant Escherichia coli in alginate beads clearly enhances the enzyme activity at various temperatures, including 4°C and 50°C, and at pH values from 4.0 to 8.5); 6.5-7.5
Temperature range: 4-50 °C (immobilization of the recombinant Escherichia coli in alginate beads clearly enhances the enzyme activity at various temperatures, including 4 and 50°C, and at pH values from 4.0 to 8.5); 25-40 °C
Cloning: expressed in Escherichia coli
Purification: using gel filtration and anion-exchange chromatography
Names used: beta-galactosidase

Kim, Y.-S.; Park, C.-S.; Oh, D.-K. Lactulose production from lactose and fructose by a thermostable beta-galactosidase from Sulfolobus solfataricus (2006), Enzyme Microb. Technol., 39, 903-908.
Organisms: Saccharolobus solfataricus, Saccharolobus solfataricus DSM 1617
Protein: lacS (P22498) [Saccharolobus solfataricus, Saccharolobus solfataricus DSM 1617]
Natural substrates and products: lactose + H2O -> D-glucose + D-galactose [Saccharolobus solfataricus, Saccharolobus solfataricus DSM 1617]
Substrates and products: the enzyme catalyzes the production of the synthetic disaccharide lactulose (4-O-beta-D-galactopyranosyl-D-fructose) via a transgalactosylation using lactose as a galactose donor and fructose as an acceptor [Saccharolobus solfataricus, Saccharolobus solfataricus DSM 1617]
Metals and ions: Fe2+ (increases activity) [Saccharolobus solfataricus]
Inhibitors (-): Ba2+ [Saccharolobus solfataricus]
Subunits: x * 56561, calculated from sequence [Saccharolobus solfataricus]
Molecular weight: 56561 Da (x * 56561, calculated from sequence) [Saccharolobus solfataricus]
pH optimum: 6 [Saccharolobus solfataricus]
pH range: 4-8 (pH 4.0: about 45% of maximal activity, pH 8.0: about 80% of maximal activity) [Saccharolobus solfataricus]
Temperature optimum: 80 °C (assay at) [Saccharolobus solfataricus]
Thermal stability: 75 °C (half-life: 91 h) [Saccharolobus solfataricus]; 80 °C (half-life: 48 h) [Saccharolobus solfataricus]; 85 °C (half-life: 35 h) [Saccharolobus solfataricus]; 90 °C (half-life: 2.6 h) [Saccharolobus solfataricus]; 95 °C (half-life: 0.72 h) [Saccharolobus solfataricus]
Cloning: expression in Escherichia coli as a soluble protein that contained a hexa-histidine tag at the carboxyl terminus [Saccharolobus solfataricus]
Application: synthesis (the enzyme catalyzes the production of the synthetic disaccharide lactulose (4-O-beta-D-galactopyranosyl-D-fructose) via a transgalactosylation using lactose as a galactose donor and fructose as an acceptor. Lactulose is used in treatment of hyperammonemia and as a gentle laxative. It is also applied to commercial infant formulas and various milk products because it specifically promotes the intestinal proliferation of Bifidobacterium, which creates an acid medium that inhibits the growth of undesirable bacteria) [Saccharolobus solfataricus]

Wu, Y.; Yuan, S.; Chen, S.; Wu, D.; Chen, J.; Wu, J. Enhancing the production of galacto-oligosaccharides by mutagenesis of Sulfolobus solfataricus beta-galactosidase (2013), Food Chem., 138, 1588-1595.
Organisms: Saccharolobus solfataricus, Saccharolobus solfataricus P2
Protein: lacS (P22498) [Saccharolobus solfataricus, Saccharolobus solfataricus P2]
Substrates and products: 2-nitrophenyl beta-D-galactopyranose + H2O -> 2-nitrophenol + D-galactose [Saccharolobus solfataricus, Saccharolobus solfataricus P2]; lactose + H2O -> D-glucose + D-galactose [Saccharolobus solfataricus, Saccharolobus solfataricus P2]; quantitative determination of the products of the transglycosylation reactions shows that the amount of glucose is always much higher than that of galactose, which indicates that, during the reaction, galactoside of lactose is used in the transglycosylation reaction to form galactooligosaccharides. Compared to the wild-type enzyme, the yields of galacto-oligosaccharides produced by F441Y and F359Q are increased by 10.8% and 7.4%, respectively [Saccharolobus solfataricus, Saccharolobus solfataricus P2]
KM: 14.2 mM for lactose (30°C, pH 6.5, wild-type enzyme) [Saccharolobus solfataricus]; 29.4 mM for lactose (30°C, pH 6.5, mutant enzyme F441Y) [Saccharolobus solfataricus]; 31.8 mM for lactose (30°C, pH 6.5, mutant enzyme F359Q) [Saccharolobus solfataricus]
kcat: 122.6 s-1 for lactose (30°C, pH 6.5, wild-type enzyme) [Saccharolobus solfataricus]; 162.2 s-1 for lactose (30°C, pH 6.5, mutant enzyme F441Y) [Saccharolobus solfataricus]; 167.5 s-1 for lactose (30°C, pH 6.5, mutant enzyme F359Q) [Saccharolobus solfataricus]
kcat/KM: 5.2 mM-1 s-1 for lactose (30°C, pH 6.5, mutant enzyme F359Q) [Saccharolobus solfataricus]; 5.5 mM-1 s-1 for lactose (30°C, pH 6.5, mutant enzyme F441Y) [Saccharolobus solfataricus]; 8.6 mM-1 s-1 for lactose (30°C, pH 6.5, wild-type enzyme) [Saccharolobus solfataricus]
Variants: F359Q (compared to wild-type enzyme the mutant enzyme is less stable at 75°C, the optimum is similar to that of wild-type enzyme. Km of the mutant enzyme is increased about 2fold and the kcat is increased by 32.3%) [Saccharolobus solfataricus]; F441Y (compared to wild-type enzyme the mutant enzyme is less stable at 75°C, the optimum is similar to that of wild-type enzyme. Km of the mutant enzyme is increased about 2fold and the kcat is increased by 36.6%) [Saccharolobus solfataricus]
Subunits: x * 56561, calculated from sequence [Saccharolobus solfataricus]; x * 56600, SDS-PAGE [Saccharolobus solfataricus]
Molecular weight: 56561 Da (x * 56561, calculated from sequence) [Saccharolobus solfataricus]; 56600 Da (x * 56600, SDS-PAGE) [Saccharolobus solfataricus]
pH optimum: 6 (substrate: 2-nitrophenyl beta-D-galactopyranoside, mutant enzymes F441Y and F359Q) [Saccharolobus solfataricus]
pH range: 5-6 (wild-type enzyme and mutant enzymes F441Y and F359Q) [Saccharolobus solfataricus]
Temperature optimum: 85 °C (substrate: 2-nitrophenyl beta-D-galactopyranoside, at pH 6.5, mutant enzymes F441Y and F359Q) [Saccharolobus solfataricus]; 90 °C (substrate: 2-nitrophenyl beta-D-galactopyranoside, at pH 6.5, wild-type enzyme) [Saccharolobus solfataricus]
Temperature range: 70-95 °C (70°C: about 60% of maximal activity, 95°C: about 70% of maximal activity) [Saccharolobus solfataricus]; 80-90 °C (substrate: 2-nitrophenyl beta-D-galactopyranoside, mutant enzymes F441Y and F359Q show 80% of their maximal activity) [Saccharolobus solfataricus]
Thermal stability: 75 °C (half-life of mutant enzyme F441Y is 75 h, half-life of mutant enzyme F359Q is 85 h. Activity of wild-type enzyme increases slowly within the first 45 h, it retains 90% of its initial activity after incubation for approximately 80 h. After 80 h, the activity decreases rapidly) [Saccharolobus solfataricus]
Storage: 25°C, pH 6.5, more than 60% activity after 45 days [Saccharolobus solfataricus]
Cloning: expressed in Escherichia coli BL21(DE3) [Saccharolobus solfataricus]

Dabrowski, S.; Maciunska, J.; Synowiecki, J. Cloning and nucleotide sequence of the thermostable beta-galactosidase gene from Pyrococcus woesei in Escherichia coli and some properties of the isolated enzyme (1998), Mol. Biotechnol., 10, 217-222.
Organisms: Pyrococcus woesei, Pyrococcus woesei DSM 3773
Protein: O52629 [Pyrococcus woesei, Pyrococcus woesei DSM 3773]
Substrates and products: 2-nitrophenyl beta-D-galactopyranoside + H2O -> 2-nitrophenol + beta-D-galactopyranose [Pyrococcus woesei, Pyrococcus woesei DSM 3773]
pH optimum: 5.4-6.7 (pH 5.4: about 90% of maximal activity, pH 6.7: about 40% of maximal activity) [Pyrococcus woesei]
Temperature optimum: 93 °C [Pyrococcus woesei]
Temperature range: 93-110 °C (93°C: maximal activity, 110°C: active at temperatures up to) [Pyrococcus woesei]
Thermal stability: 85 °C (4 h, 11% loss of activity) [Pyrococcus woesei]; 93 °C (4 h, 15% loss of activity) [Pyrococcus woesei]
Cloning: expression in Escherichia coli [Pyrococcus woesei]

Cannio, R.; de Pascale, D.; Rossi, M.; Bartolucci, S. Gene expression of a thermostable beta-galactosidase in mammalian cells and its application in assays of eukaryotic promoter activity (1994), Biotechnol. Appl. Biochem., 19, 233-244.
Organisms: Saccharolobus solfataricus, Saccharolobus solfataricus P2
Protein: lacS (P22498) [Saccharolobus solfataricus, Saccharolobus solfataricus P2]
Cloning: expression in simian CV1 and murine NIH3T3 cell lines. The recombinant protein has no cytotoxic effect on the host cells [Saccharolobus solfataricus]
Names used: Ss beta-gal [Saccharolobus solfataricus]; SSO3019 (locus name) [Saccharolobus solfataricus]

Hansson, T.; Andersson, M.; Wehtje, E.; Adlercreutz, P. Influence of water activity on the competition between beta-glycosidase-catalysed transglycosylation and hydrolysis in aqueous hexanol (2001), Enzyme Microb. Technol., 29, 527-534.
Organisms: Escherichia coli, Saccharolobus solfataricus
Substrates and products: 4-nitrophenyl beta-D-galactoside + H2O -> 4-nitrophenol + beta-D-galactose (the enzyme catalysed both hydrolysis and transglycosylation) [Saccharolobus solfataricus]; 4-nitrophenyl beta-D-galactoside + H2O -> 4-nitrophenol + beta-D-galactose (the enzyme catalyses both hydrolysis and transglycosylation) [Escherichia coli]; the selectivity hexanol vs. water increases with increasing water activity in the reaction medium. It seems that the ideal condition for the transglycosylation reaction is a water activity close to 1.0 [Escherichia coli, Saccharolobus solfataricus]

Koerdt, A.; Jachlewski, S.; Ghosh, A.; Wingender, J.; Siebers, B.; Albers, S.V. Complementation of Sulfolobus solfataricus PBL2025 with an alpha-mannosidase: effects on surface attachment and biofilm formation (2012), Extremophiles, 16, 115-125.
Organisms: Saccharolobus solfataricus, Saccharolobus solfataricus P2
Protein: lacS (P22498) [Saccharolobus solfataricus, Saccharolobus solfataricus P2]
Function: physiological function (mutant PBL2025, that misses 50 genes (SSO3004-3050), including genes coding for a multitude of enzymes possibly involved in sugar degradation or metabolism, is complemented with one of the missing proteins, the beta-galactosidase (SSO3019). The beta-galactosidase complemented strain shows reduced carbohydrate content of the isolated total extracellular polymeric substance implying a role in the modulation of the produced EPS during static biofilm formation) [Saccharolobus solfataricus]
Cloning: overexpression in Sulfolobus solfataricus mutant PBL2025, that misses 50 genes (SSO3004-3050), including genes coding for a multitude of enzymes possibly involved in sugar degradation or metabolism [Saccharolobus solfataricus]
Names used: SSO3019 (locus name) [Saccharolobus solfataricus]

Cubellis, M.V.; Rozzo, C.; Montecucchi, P.; Rossi, M. Isolation and sequencing of a new beta-galactosidase-encoding archaebacterial gene (1990), Gene, 94, 89-94.
Organisms: Saccharolobus solfataricus, Saccharolobus solfataricus P2
Protein: lacS (P22498) [Saccharolobus solfataricus, Saccharolobus solfataricus P2]
Subunits: x * 56650, calculated from sequence [Saccharolobus solfataricus]; x * 56764, calculated from sequence [Saccharolobus solfataricus]
Molecular weight: 56650 Da (x * 56650, calculated from sequence) [Saccharolobus solfataricus]; 56764 Da (x * 56764, calculated from sequence) [Saccharolobus solfataricus]
Names used: LACS [Saccharolobus solfataricus]; SSO3019 (locus name) [Saccharolobus solfataricus]

Dong, Q.; Yan, X.; Zheng, M.; Yang, Z. Characterization of an extremely thermostable but cold-adaptive beta-galactosidase from the hyperthermophilic archaeon Pyrococcus furiosus for use as a recombinant aggregation for batch lactose degradation at high temperature (2014), J. Biosci. Bioeng., 117, 706-710.
Organisms: Pyrococcus furiosus
Protein: PF1208 (E7FHC0)
Substrates and products: 2-nitrophenyl beta-D-galactopyranoside + H2O -> 2-nitrophenol + beta-D-galactopyranose; 4-nitrophenyl beta-D-galactopyranoside + H2O -> 4-nitrophenol + beta-D-galactopyranose (94% of the activity compared to 2-nitrophenyl-beta-D-galactopyranoside); lactose + H2O -> D-glucose + D-galactose; activity with 4-nitrophenyl alpha-D-glucopyranoside is 0.26% of the activity compared to 2-nitrophenyl beta-D-galactopyranoside, activity with 4-nitrophenyl alpha-D-glucopyranoside is 10.91% of the activity compared to 2-nitrophenyl beta-D-galactopyranoside
Metals and ions: Mg2+ (5 mM, 1.1fold stimulation of activity, 80°C, pH 7.0)
Inhibitors (-): Ca2+ (5 mM, inhibits the enzyme activity by 22.7%, 80°C, pH 7.0); Cu2+ (5 mM, inhibits the enzyme activity by 99.71%, 80°C, pH 7.0); Fe3+ (5 mM, inhibits the enzyme activity by 95.2%, 80°C, pH 7.0); Mn2+ (5 mM, inhibits the enzyme activity by 24.8%, 80°C, pH 7.0); Ni2+ (5 mM, inhibits the enzyme activity by 92.9%, 80°C, pH 7.0); Zn2+ (5 mM, inhibits the enzyme activity by 97.3%, 80°C, pH 7.0)
Specific activity: 10.2 µmol/min/mg (pH 7, 0°C); 130 µmol/min/mg (pH 7, 90°C)
Subunits: x * 59450, SDS-PAGE
Molecular weight: 59450 Da (x * 59450, SDS-PAGE)
pH optimum: 7 (in phosphate buffer)
pH range: 6.5-7.5 (pH 6.5: about 60% of maximal activity, pH 7.5: about 50% of maximal activity)
Temperature optimum: 90 °C
Temperature range: 60-100 °C (60°C: about 50% of maximal activity, 100°C: about 95% of maximal activity)
Thermal stability: 70 °C (pH 7.0, half-life: 31423.4 min); 80 °C (pH 7.0, half-life: 8168.3 min); 85 °C (pH 7.0, half-life: 4017.7 min); 90 °C (pH 7.0, half-life: 547.4 min); 95 °C (pH 7.0, half-life: 309.6 min); 100 °C (pH 7.0, half-life: 203.5 min)
Stability: when the recombinant enzyme from active inclusion bodies is utilized for lactose conversion in a repetitive batch mode, more than 54% (90°C) or 88% (10°C) of the original enzyme activity is retained after 10 conversion cycles under optimum conditions
Cloning: expression in Escherichia coli BL21. The active inclusion bodies of beta-galactosidase are easily isolated by nonionic detergent treatment and directly used for lactose conversion in a repetitive batch mode
Application: food industry (the recombinant thermostable beta-galactosidase may be suitable for the hydrolysis of lactose in milk processing)
Names used: lactase; PF1208 (locus name)

Sun, X.; Duan, X.; Wu, D.; Chen, J.; Wu, J. Characterization of Sulfolobus solfataricus beta-galactosidase mutant F441Y expressed in Pichia pastoris (2014), J. Sci. Food Agric., 94, 1359-1365.
Organisms: Saccharolobus solfataricus, Saccharolobus solfataricus P2
Protein: lacS (P22498) [Saccharolobus solfataricus, Saccharolobus solfataricus P2]
Substrates and products: 2-nitrophenyl beta-D-galactopyranoside + H2O -> 2-nitrophenol + beta-D-galactose [Saccharolobus solfataricus, Saccharolobus solfataricus P2]; lactose + H2O -> D-glucose + D-galactose [Saccharolobus solfataricus, Saccharolobus solfataricus P2]
KM: 26.3 mM for lactose (pH 7.5, 80°C, recombinant mutant enzyme F441Y) [Saccharolobus solfataricus]
kcat: 2.67 s-1 for lactose (pH 7.5, 80°C, recombinant mutant enzyme F441Y) [Saccharolobus solfataricus]
kcat/KM: 0.1 mM-1 s-1 for lactose (pH 7.5, 80°C, recombinant mutant enzyme F441Y) [Saccharolobus solfataricus]
Specific activity: 152.3 µmol/min/mg (pH 7.5, 80°C, activity of recombinant mutant enzyme F441Y, substrate: 2-nitrophenyl beta-D-galactopyranoside) [Saccharolobus solfataricus]
Variants: F441Y (mutant enzyme shows good thermostability) [Saccharolobus solfataricus]
Subunits: x * 56000, SDS-PAGE [Saccharolobus solfataricus]
Molecular weight: 56000 Da (x * 56000, SDS-PAGE) [Saccharolobus solfataricus]
pH optimum: 5 (recombinant mutant enzyme F441Y, substrate: 2-nitrophenyl beta-D-galactopyranoside) [Saccharolobus solfataricus]
pH range: 4.5-7.5 (pH 4.5: about 85% of maximal activity, pH 7.5: about 50% of maximal activity, recombinant mutant enzyme F441Y, substrate: 2-nitrophenyl-beta-D-galactopyranoside) [Saccharolobus solfataricus]
Temperature optimum: 85 °C (recombinant mutant enzyme F441Y, substrate: 2-nitrophenyl beta-D-galactopyranoside) [Saccharolobus solfataricus]
Temperature range: 65-95 °C (65°C; about 55% of maximal activity, 95°C: about 90% of maximal activity, recombinant mutant enzyme F441Y, substrate: 2-nitrophenyl-beta-D-galactopyranoside) [Saccharolobus solfataricus]
pH stability: 5 (half-life: 30 h) [Saccharolobus solfataricus]
Thermal stability: 75 °C (50% loss of activity after 12 h, recombinant mutant enzyme F441Y) [Saccharolobus solfataricus]; 80 °C (50% loss of activity after 11 h, recombinant mutant enzyme F441Y) [Saccharolobus solfataricus]; 85 °C (50% loss of activity after 5.5 h, recombinant mutant enzyme F441Y) [Saccharolobus solfataricus]
Cloning: mutant F441Y is expressed in Pichia pastoris [Saccharolobus solfataricus]
Purification: mutant enzyme F441Y [Saccharolobus solfataricus]
Application: synthesis (the F441Y mutant enzyme has potential application in the industrial preparation of galactooligosaccharides) [Saccharolobus solfataricus]
Names used: LACS [Saccharolobus solfataricus]; SSO3019 (locus name) [Saccharolobus solfataricus]

Park, H.-Y.; Kim, H.-J.; Lee, J.-K.; Kim, D.; Oh, D.-K. Galactooligosaccharide production by a thermostable ?-galactosidase from Sulfolobus solfataricus (2008), World J. Microbiol. Biotechnol., 24, 1553-1558.
Organisms: Saccharolobus solfataricus
Substrates and products: 2-nitrophenyl beta-D-galactopyranoside + H2O -> 2-nitrophenol + beta-D-galactose; the recombinant enzyme produces galactooligosaccharides from lactose by transgalactosylation. Galactooligosaccharide production increases with increasing lactose concentration, whereas the yield of galactooligosaccharides from lactose is almost constant. The final concentration of galactooligosaccharide is maximal at 80°C
pH optimum: transgalactosylation activity is optimal at pH 6.0
Temperature optimum: 80 °C (assay at)
Thermal stability: 70 °C (half-life: 720 h, thermal deactivation of galactooligosaccharide production); 75 °C (half-life: 208 h, thermal deactivation of galactooligosaccharide production); 80 °C (half-life: 77 h, thermal deactivation of galactooligosaccharide production); 85 °C (half-life: 42 h, thermal deactivation of galactooligosaccharide production); 90 °C (half-life: 9.3 h, thermal deactivation of galactooligosaccharide production)

Holmes, M.L.; Scopes, R.K.; Moritz, R.L.; Simpson, R.J.; Englert, C.; Pfeifer, F.; Dyall-Smith, M.L. Purification and analysis of an extremely halophilic beta-galactosidase from Haloferax alicantei (1997), Biochim. Biophys. Acta, 1337, 276-286.
Organisms: Haloferax lucentense, Haloferax lucentense DSM 14919
Protein: bgaH (P94804) [Haloferax lucentense, Haloferax lucentense DSM 14919]
Substrates and products: 2-nitrophenyl beta-D-galactoside + H2O -> 2-nitrophenol + beta-D-galactose (the enzyme also shows beta-fucosidase activity) [Haloferax lucentense]; 4-nitrophenyl beta-D-fucopyranoside + H2O -> 4-nitrophenol + beta-D-fucose (43% relative to 2-nitrophenyl-beta-D-galactoside hydrolysis) [Haloferax lucentense]; lactulose + H2O -> D-galactose + D-fructose (the enzyme also shows beta-fucosidase activity) [Haloferax lucentense]; no beta-glucosidase, beta-arabinosidase or beta-xylosidase activity can be detected [Haloferax lucentense, Haloferax lucentense DSM 14919]
Metals and ions: KCl (the activity of the enzyme in 2.5 M and 4 M KCl relative to 4 M NaCl is 34% and 40%, respectively) [Haloferax lucentense]; NaCl (optimally active at 4 M NaCl) [Haloferax lucentense]
Inhibitors (-): Cu2+ (1 mM) [Haloferax lucentense]; EDTA (5-20 mM) [Haloferax lucentense]; glycerol (interferes with enzyme activity) [Haloferax lucentense]; loss in activity if dithiothreitol or 2-mercaptoethanol is omitted from buffers although this effect appears to be reversible, indicating the presence of an active thiol in the enzyme [Haloferax lucentense]; Zn2+ (1 mM) [Haloferax lucentense]
KM: 0.87 mM for 2-nitrophenyl beta-D-galactoside (pH 7.2, 22°C, the enzyme also shows beta-fucosidase activity) [Haloferax lucentense]
Specific activity: 42 µmol/min/mg (substrate: 2-nitrophenyl-beta D-galactoside, pH 7.2, 22°C, the enzyme also shows beta-fucosidase activity) [Haloferax lucentense]
Variants: an overproducing mutant is isolated by UV mutagenesis and screening on agar plates containing X-Gal substrate. Cytoplasmic extracts of the mutant contain 25fold higher enzyme levels than the parent [Haloferax lucentense]
Subunits: dimer (2 * 78000, SDS-PAGE) [Haloferax lucentense]
Molecular weight: 78000 Da (2 * 78000, SDS-PAGE) [Haloferax lucentense]; 180000 Da (gel filtration) [Haloferax lucentense]
pH optimum: 7.2 (assay at) [Haloferax lucentense]
Temperature optimum: 22 °C (assay at room temperature) [Haloferax lucentense]
Thermal stability: 22 °C (stable in 3 M NaCl for several days at room temperature) [Haloferax lucentense]
Stability: activity is irreversibly lost within min in low salt buffers, below 0.5 M [Haloferax lucentense]
Storage: -20°C, 50% loss of activity when stored overnight [Haloferax lucentense]; 4°C, 18% loss of activity when stored overnight [Haloferax lucentense]
Organic solvents: Glycerol (20% v/v, stabilizes the enzyme in buffers with no salt) [Haloferax lucentense]; sorbitol (30% v/v, stabilizes the enzyme in buffers with no salt. The enzyme is stable in 30% sorbitol for at least four months at -20°C, but at room temperature approximately 20% of specific activity is lost after 48 h) [Haloferax lucentense]

Karan, R.; Capes, M.D.; DasSarma, P.; DasSarma, S. Cloning, overexpression, purification, and characterization of a polyextremophilic beta-galactosidase from the Antarctic haloarchaeon Halorubrum lacusprofundi (2013), BMC Biotechnol., 2013, 0000.
Organisms: Halorubrum lacusprofundi, Halorubrum lacusprofundi DSM 5036
Protein: Hlac_2868 (B9LW38) [Halorubrum lacusprofundi, Halorubrum lacusprofundi DSM 5036]
Substrates and products: 2-nitrophenyl beta-D-galactopyranoside + H2O -> 2-nitrophenol + beta-D-galactose [Halorubrum lacusprofundi, Halorubrum lacusprofundi DSM 5036]
Metals and ions: KCl (requires 4-4.5 M NaCl or KCl for maximal activity) [Halorubrum lacusprofundi]; NaCl (requires 4-4.5 M NaCl or KCl for maximal activity) [Halorubrum lacusprofundi]
Specific activity: 110.8 µmol/min/mg (25°C, pH 6.5, substrate: 2-nitrophenyl beta-D-galactopyranoside) [Halorubrum lacusprofundi]
Subunits: x * 78060, calculated from sequence [Halorubrum lacusprofundi]
Molecular weight: 78060 Da (x * 78060, calculated from sequence) [Halorubrum lacusprofundi]
pH optimum: 6.5 (substrate: 2-nitrophenyl beta-D-galactopyranoside. Measured at 37°C and in 4 M KCl) [Halorubrum lacusprofundi]
Temperature optimum: 50 °C (in 4 M KCl and at pH 6.5) [Halorubrum lacusprofundi]
Temperature range: 4 °C (10% of maximaln activity) [Halorubrum lacusprofundi]
Organic solvents: Ethanol (10%, 3 h, 30-35% reduction in activity) [Halorubrum lacusprofundi]; isoamyl alcohol (10%, 3 h, 30-35% reduction in activity) [Halorubrum lacusprofundi]; Methanol (10%, 3 h, 5% reduction in activity) [Halorubrum lacusprofundi]; n-Butanol (10%, 3 h, 30-35% reduction in activity) [Halorubrum lacusprofundi]
Cloning: expressed in Halobacterium sp. NRC-1 under the control of a cold shock protein (cspD2) gene promoter. The enzyme is produced at 20fold higher levels compared to Halorubrum lacusprofundi [Halorubrum lacusprofundi]

Karan, R.; Capes, M.D.; DasSarma, P.; DasSarma, S. Cloning, overexpression, purification, and characterization of a polyextremophilic beta-galactosidase from the Antarctic haloarchaeon Halorubrum lacusprofundi (2013), BMC Biotechnol., 13, 3.
Organisms: Halorubrum lacusprofundi, Halorubrum lacusprofundi DSM 5036
Protein: Hlac_2868 (B9LW38) [Halorubrum lacusprofundi, Halorubrum lacusprofundi DSM 5036]
Substrates and products: 2-nitrophenyl beta-D-galactopyranoside + H2O -> 2-nitrophenol + beta-D-galactose [Halorubrum lacusprofundi, Halorubrum lacusprofundi DSM 5036]
Metals and ions: KCl (maximal activity in either 4 M NaCl or KCl) [Halorubrum lacusprofundi]; NaCl (maximal activity in either 4 M NaCl or KCl) [Halorubrum lacusprofundi]
Inhibitors (-): ethanol (10% v/v, about 40% loss of activity) [Halorubrum lacusprofundi]; isoamyl alcohol (10% v/v, about 35% loss of activity) [Halorubrum lacusprofundi]; methanol (10% v/v, about 5% loss of activity) [Halorubrum lacusprofundi]; n-butanol (10% v/v, about 35% loss of activity) [Halorubrum lacusprofundi]
Specific activity: 110.8 µmol/min/mg (pH 6.0, 25°C) [Halorubrum lacusprofundi]
Subunits: x * 100000, SDS-PAGE [Halorubrum lacusprofundi]; x * 78060, calculated from sequence [Halorubrum lacusprofundi]
Molecular weight: 78060 Da (x * 78060, calculated from sequence) [Halorubrum lacusprofundi]; 100000 Da (x * 100000, SDS-PAGE) [Halorubrum lacusprofundi]
pH optimum: 6.5 [Halorubrum lacusprofundi]
pH range: 6-7.5 (pH 6.0: about 60% of maximal activity, pH 7.5: about 40% of maximal activity) [Halorubrum lacusprofundi]
Temperature optimum: 50 °C [Halorubrum lacusprofundi]
Temperature range: 35-60 °C (35°C: about 55% of maximal activity, 60°C: about 80% of maximal activity) [Halorubrum lacusprofundi]
Organic solvents: Ethanol (10-20% v/v, 34% loss of activity after the first h and 25-30% after 3 hours) [Halorubrum lacusprofundi]; isoamyl alcohol (10-20% v/v, 34% loss of activity after the first h and 25-30% after 3 hours) [Halorubrum lacusprofundi]; Methanol (10-20% v/v, 34% loss of activity after the first h and 25-30% after 3 hours) [Halorubrum lacusprofundi]; n-Butanol (10-20% v/v, 34% loss of activity after the first h and 25-30% after 3 hours) [Halorubrum lacusprofundi]
Cloning: expressed in the genetically tractable haloarchaeon Halobacterium sp. NRC-1 under the control of a cold shock protein (cspD2) gene promoter [Halorubrum lacusprofundi]
Names used: Hlac_2868 (locus name) [Halorubrum lacusprofundi]

Patenge, N.; Haase, A.; Bolhuis, H.; Oesterhelt, D. The gene for a halophilic beta-galactosidase (bgaH) of Haloferax alicantei as a reporter gene for promoter analyses in Halobacterium salinarum (2000), Mol. Microbiol., 36, 105-113.
Organisms: Haloferax lucentense, Haloferax lucentense DSM 14919
Protein: bgaH (P94804) [Haloferax lucentense, Haloferax lucentense DSM 14919]
Cloning: expression in Halobacterium salinarum [Haloferax lucentense]
Application: molecular biology (expression of bgaH under the control of various halobacterial promoters of known strength leads to different specific beta-galactosidase activities in the lysates. Using Northern blot hybridization and semiquantitative RT-PCR, it is shown that the bgaH transcript level corresponds to the specific enzyme activity. Therefore, the bgaH gene of Haloferax alicantei is a useful tool for in vivo studies of gene expression in Halobacterium salinarum and possibly other halophilic Archaea) [Haloferax lucentense]
Names used: BgaH [Haloferax lucentense]